RHEA:87007: (2S)-5-[(5'-adenylyl)oxy]-5-imino-2-aminopentanoate = (S)-2-amino-4-cyanobutanoate + AMP

Participants:
- (2S)-5-[(5'-adenylyl)oxy]-5-imino-2-aminopentanoate [(2S)-5-[(5'-adenylyl)oxy]-5-imino-2-aminopentanoate(2-)]: CHEBI:747456; formula C15H20N7O9P, charge -2
- (S)-2-amino-4-cyanobutanoate [(S)-2-ammonio-4-cyanobutanoate]: CHEBI:747451; formula C5H8N2O2, charge 0
- AMP [adenosine 5'-monophosphate(2−)]: CHEBI:456215; formula C10H12N5O7P, charge -2; SMILES Nc1ncnc2c1ncn2[C@@H]1O[C@H](COP(=O)([O-])[O-])[C@@H](O)[C@H]1O
Status: approved, chemically balanced.
Cross-references: MetaCyc RXN-25605; KEGG R13609
Comment: RHEA:87007 part of RHEA:86999

Literature: PMID:40099513
